Equation: all-trans-zeaxanthin + 2 O2 = 4,9-dimethyldodeca-2,4,6,8,10-pentaenedial + 2 (3R)-hydroxy-beta-ionone
Participants:
- all-trans-zeaxanthin [zeaxanthin]: CHEBI:27547; formula C40H56O2, charge 0; SMILES CC1=C(/C=C/C(C)=C/C=C/C(C)=C/C=C/C=C(C)/C=C/C=C(C)/C=C/C2=C(C)C[C@@H](O)CC2(C)C)C(C)(C)C[C@H](O)C1
- 2 x O2 [dioxygen]: CHEBI:15379; formula O2, charge 0; SMILES O=O
- 4,9-dimethyldodeca-2,4,6,8,10-pentaenedial: CHEBI:53171; formula C14H16O2, charge 0; SMILES CC(/C=C/C=O)=C\C=C\C=C(C)\C=C\C=O
- 2 x (3R)-hydroxy-beta-ionone [(3R)-hydroxy-β-ionone]: CHEBI:53173; formula C13H20O2, charge 0; SMILES CC(=O)/C=C/C1=C(C)C[C@@H](O)CC1(C)C
Reaction SMILES (left to right): CC1=C(/C=C/C(C)=C/C=C/C(C)=C/C=C/C=C(C)/C=C/C=C(C)/C=C/C2=C(C)C[C@@H](O)CC2(C)C)C(C)(C)C[C@H](O)C1.O=O.O=O>>[H]C(=O)/C=C/C(C)=C/C=C/C=C(C)/C=C/C([H])=O.CC(=O)/C=C/C1=C(C)C[C@@H](O)CC1(C)C.CC(=O)/C=C/C1=C(C)C[C@@H](O)CC1(C)C
Status: approved, chemically balanced.

Enzymes curated in Swiss-Prot (10 proteins, 10 organisms):
- Arabidopsis thaliana (Mouse-ear cress): CCD1 (O65572; experimental; PMID:11316814)
- Crocus sativus (Saffron crocus): CCD (Q84KG5; experimental; PMID:12509521)
- Mus musculus (Mouse): Bco2 (Q99NF1; physiological direction left-to-right; experimental; PMID:21106934)
- Mustela putorius furo (European domestic ferret) (Mustela furo): BCO2 (Q6QT07; physiological direction left-to-right; experimental; PMID:21081106)
- Phaseolus vulgaris (Kidney bean) (French bean): CCD1 (Q94IR2; experimental; PMID:11316814)
- Homo sapiens (Human): BCO2 (Q9BYV7; physiological direction left-to-right; by similarity)
- Macaca fascicularis (Crab-eating macaque) (Cynomolgus monkey): BCO2 (Q8HXG8; physiological direction left-to-right; by similarity)
- Oncidium hybrid cultivar (Orchid): CCD1 (C3VEQ4)
- Pisum sativum (Garden pea) (Lathyrus oleraceus): CCD1 (Q8LP17)
- Pongo abelii (Sumatran orangutan) (Pongo pygmaeus abelii): BCO2 (Q5RF16; physiological direction left-to-right; by similarity)

Literature: PMID:21106934, PMID:12509521, PMID:21081106

Enzyme classification: EC 1.14.99.n4, carotenoid 9,10-dioxygenase
Cross-references: MetaCyc RXN-7885
Comment: Multi-step reaction: RHEA:68104 + RHEA:68424
Rhea entry RHEA:26393.
